SSRP1: pathway-derived functional interactions
Reactome functional interaction network. Organism: Homo sapiens.

- SSRP1 acts on [catalysis] TP53.
- SSRP1 is functionally linked, without direction, to [same complex, shared input] AFF4, CCNH, CCNK, CCNT1, CCNT2, CDC73, CDK12, CDK7, CDK9, CSNK2A1, CSNK2A2, CSNK2B, CTDP1, CTR9, EAF1, EAF2, ELL, ELOA, ELOA2, ELOB, ELOC, ERCC2, ERCC3, GTF2F1, GTF2F2, GTF2H1, GTF2H2, GTF2H3, GTF2H4, GTF2H5, IWS1, LEO1, MLLT1, MLLT3, MNAT1, NELFA, NELFB, NELFCD, NELFE, PAF1, POLR2A, POLR2B, POLR2C, POLR2D, POLR2E, POLR2F, POLR2G, POLR2H, POLR2I, POLR2J, POLR2K, POLR2L, RTF1, SKIC8, SUPT16H, SUPT4H1, SUPT5H, SUPT6H, TCEA1, TP63.